# CASZ1 (castor zinc finger 1)

Organism: Homo sapiens
Source: CollecTRI
Content: signed transcription factor to target gene interactions collected from curated and text-mined resources

Activated targets (1):
- EGFL7 (EGF like domain multiple 7): SIGNOR; PMID 24150064

Targets with no sign in the literature, counted as activated by default (3):
- BRMS1 (BRMS1 transcriptional repressor and anoikis regulator): ExTRI; PMID 23583907
- KISS1 (KiSS-1 metastasis suppressor): ExTRI; PMID 23583907
- TP53 (tumor protein p53): ExTRI; PMID 23035104
